Snap25 (MGI:MGI:98331)
Organism: Mus musculus
Type: Gene Ontology causal activity model

Annotated activities:
- Snap25 has SNARE binding [sequence orthology: PMID 7553862]
- Snap25 acts causally upstream of or within regulation of establishment of protein localization [mutant phenotype: PMID 23395379]
- Snap25 acts causally upstream of or within long-term synaptic potentiation [mutant phenotype: PMID 23395379]
- Snap25 acts causally upstream of or within short-term synaptic potentiation [mutant phenotype: PMID 15470145]
- Snap25 acts causally upstream of or within associative learning [mutant phenotype: PMID 23064108]
- Snap25 acts causally upstream of or within positive regulation of synaptic plasticity [mutant phenotype: PMID 15470145]
- Snap25 acts causally upstream of or within locomotory behavior [mutant phenotype: PMID 23064108]
- Snap25 acts causally upstream of or within neurotransmitter secretion [mutant phenotype: PMID 11753414]
- Snap25 has protein binding; input Stx1a; occurs in CNS neuron (sensu Vertebrata); occurs in hippocampus [physical interaction: PMID 21040848]
- Snap25 has protein binding; input Eqtn [physical interaction: PMID 19285662]
- Snap25 has protein binding; input Napb; occurs in CNS neuron (sensu Vertebrata); occurs in hippocampus [physical interaction: PMID 21040848]
- Snap25 has protein binding; input Stx3 [physical interaction: PMID 24680688]
- Snap25 has protein binding; input Napa; occurs in CNS neuron (sensu Vertebrata); occurs in hippocampus [physical interaction: PMID 21040848]
- Snap25 has protein binding; input Vamp2; occurs in CNS neuron (sensu Vertebrata); occurs in hippocampus [physical interaction: PMID 21040848]
- Snap25 has protein binding; input Htt [physical interaction: PMID 17500595]
- Snap25 has syntaxin-1 binding [sequence orthology: PMID 7553862]
Other statements:
- Snap25 (located in axon) [sequence orthology: PMID 10712642]
- Snap25 (located in axonal growth cone) [sequence orthology: PMID 10712642]
- Snap25 (located in neuron projection) [direct assay: PMID 14622145]
- Snap25 (located in plasma membrane) [author statement supported by traceable reference: PMID 12145198]
- Snap25 (located in presynaptic membrane (part of ribbon synapse)) [direct assay: PMID 24680688]
- Snap25 (located in synapse (part of hippocampus; part of neuron)) [direct assay: PMID 10712642]
- Snap25 (located in synaptic vesicle (part of ribbon synapse)) [direct assay: PMID 24680688]
- Snap25 (part of synaptobrevin 2-SNAP-25-syntaxin-1a complex) [sequence orthology: PMID 7553862]
- Snap25 (part of synaptobrevin 2-SNAP-25-syntaxin-1a-complexin I complex (located in CNS neuron (sensu Vertebrata) (part of hippocampus))) [direct assay: PMID 21040848]
- Snap25 (part of synaptobrevin 2-SNAP-25-syntaxin-1a-complexin I complex) [sequence orthology: PMID 7553862]